Proteasomal Pup-dependent pathway in Frankia casuarinae (strain DSM 45818 / CECT 9043 / HFP020203 / CcI3)

Class: Protein degradation

Member: Proteasome-associated ATPase, gene arc (Francci3_2630), UniProt Q2J9Q0
  Function: ATPase which is responsible for recognizing, binding, unfolding and translocation of pupylated proteins into the bacterial 20S proteasome core particle. May be essential for opening the gate of the 20S proteasome via an interaction with its C-terminus, thereby allowing substrate entry and access to the site of proteolysis. Thus, the C-termini of the proteasomal ATPase may function like a 'key in a lock' to induce gate opening and therefore regulate proteolysis.
  Evidence for the pathway: by sequence model
Member: Pup--protein ligase, gene pafA (Francci3_2612), UniProt Q2J9R8, EC 6.3.1.19
  ATP + [prokaryotic ubiquitin-like protein]-L-glutamate + [protein]-L-lysine = ADP + phosphate + N(6)-([prokaryotic ubiquitin-like protein]-gamma-L-glutamyl)-[protein]-L-lysine.
  Function: Catalyzes the covalent attachment of the prokaryotic ubiquitin-like protein modifier Pup to the proteasomal substrate proteins, thereby targeting them for proteasomal degradation. This tagging system is termed pupylation. The ligation reaction involves the side-chain carboxylate of the C-terminal glutamate of Pup and the side-chain amino group of a substrate lysine.
  Evidence for the pathway: by sequence model
Member: Proteasome subunit alpha, gene prcA (Francci3_2626), UniProt Q2J9Q4
  Regulation: The formation of the proteasomal ATPase ARC-20S proteasome complex, likely via the docking of the C-termini of ARC into the intersubunit pockets in the alpha-rings, may trigger opening of the gate for substrate entry. Interconversion between the open-gate and close-gate conformations leads to a dynamic regulation of the 20S proteasome proteolysis activity.
  Location: Cytoplasm
  Function: Component of the proteasome core, a large protease complex with broad specificity involved in protein degradation.
  Evidence for the pathway: by sequence model
Member: Proteasome subunit beta, gene prcB (Francci3_2627), UniProt Q2J9Q3, EC 3.4.25.1
  Cleavage of peptide bonds with very broad specificity.
  Regulation: The formation of the proteasomal ATPase ARC-20S proteasome complex, likely via the docking of the C-termini of ARC into the intersubunit pockets in the alpha-rings, may trigger opening of the gate for substrate entry. Interconversion between the open-gate and close-gate conformations leads to a dynamic regulation of the 20S proteasome proteolysis activity.
  Location: Cytoplasm
  Function: Component of the proteasome core, a large protease complex with broad specificity involved in protein degradation.
  Evidence for the pathway: by sequence model
Member: Prokaryotic ubiquitin-like protein Pup, gene pup (Francci3_2628), UniProt Q2J9Q2
  Function: Protein modifier that is covalently attached to lysine residues of substrate proteins, thereby targeting them for proteasomal degradation. The tagging system is termed pupylation.
  Evidence for the pathway: by sequence model
